Reaction: 7-Palmitoleic acid (MNXM149560) [side 1] = 7-Palmitoleic acid (MNXM149560) [side 2]
Mass and charge balanced. Transport between compartments.
Compounds:
- 7-Palmitoleic acid (MNXM149560; chebi:165483), C16H30O2, charge 0, SMILES CCCCCCCCC/C=C/CCCCC(=O)O

The same reaction in each source database:
- BiGG: 7Z-Hexadecenoic Acid [model boundary] = 7Z-Hexadecenoic Acid [extracellular]
- BiGG: 7Z-Hexadecenoic Acid [cytosol] = 7Z-Hexadecenoic Acid [extracellular]
- VMH: (E)-6-Hexadecenoic acid [extracellular] => (E)-6-Hexadecenoic acid [cytosol]
- VMH: (E)-6-Hexadecenoic acid [lysosome] => (E)-6-Hexadecenoic acid [cytosol]

Names: EX M01197; HMR 0232

Source identifiers: BiGG EX_M01197_e, BiGG HMR_0232, VMH HMR_0232, VMH HMR_9757
MetaNetX MNXR156607
